RHEA:70871: L-valine(out) + L-glutamine(in) + Na(+)(out) = L-valine(in) + L-glutamine(out) + Na(+)(in)

Left side:
- L-valine [L-valine zwitterion] (outside): CHEBI:57762; formula C5H11NO2, charge 0; SMILES CC(C)[C@H]([NH3+])C(=O)[O-]
- L-glutamine [L-glutamine zwitterion] (inside): CHEBI:58359; formula C5H10N2O3, charge 0; SMILES NC(=O)CC[C@H]([NH3+])C(=O)[O-]
- Na(+) [sodium(1+)] (outside): CHEBI:29101; formula Na, charge 1; SMILES [Na+]
Right side:
- L-valine [L-valine zwitterion] (inside): CHEBI:57762; formula C5H11NO2, charge 0; SMILES CC(C)[C@H]([NH3+])C(=O)[O-]
- L-glutamine [L-glutamine zwitterion] (outside): CHEBI:58359; formula C5H10N2O3, charge 0; SMILES NC(=O)CC[C@H]([NH3+])C(=O)[O-]
- Na(+) [sodium(1+)] (inside): CHEBI:29101; formula Na, charge 1; SMILES [Na+]
Reaction SMILES (left to right): CC(C)[C@H]([NH3+])C(=O)[O-].NC(=O)CC[C@H]([NH3+])C(=O)[O-].[Na+]>>CC(C)[C@H]([NH3+])C(=O)[O-].NC(=O)CC[C@H]([NH3+])C(=O)[O-].[Na+]
Status: approved, transport across a membrane, chemically balanced.

Enzymes curated in Swiss-Prot (6 proteins, 6 organisms):
- Homo sapiens (Human): SLC1A5, Neutral amino acid transporter B(0) (Q15758; experimental; PMID:23756778)
- Bos taurus (Bovine): SLC1A5, Neutral amino acid transporter B(0) (Q95JC7; by similarity)
- Macaca fascicularis (Crab-eating macaque) (Cynomolgus monkey): SLC1A5, Neutral amino acid transporter B(0) (Q4R8W8; by similarity)
- Mus musculus (Mouse): Slc1a5, Neutral amino acid transporter B(0) (P51912; by similarity)
- Oryctolagus cuniculus (Rabbit): SLC1A5, Neutral amino acid transporter B(0) (O19105; by similarity)
- Rattus norvegicus (Rat): Slc1a5, Neutral amino acid transporter B(0) (D3ZJ25; by similarity)

Literature: PMID:23756778
